Regulated entity: E2F2
Type: protein
Organism: Homo sapiens
Identifier: Q14209
Protein name: Transcription factor E2F2

Curated causal relations that act on it:
1. RB1 (Retinoblastoma-associated protein) down-regulates E2F2 by binding.
  Evidence (PMID 22569856; Homo sapiens): Cyclin-dependent kinase (cdk) phosphorylation of the retinoblastoma protein (rb) drives cell proliferation through rb complexes with e2f transcription factors and other regulatory proteins.